Organism: Homo sapiens
Cofactors: 2 Fe2+
EC: 1.13.99.1

Reactions catalysed
myo-Inositol + Oxygen => D-Glucuronic acid + Water

Enzyme or complex: Inositol oxygenase (MIOX, UniProt Q9UGB7)